Organism: Rattus norvegicus
Assembly: Heterotetramer

Components:
Grik1 (Glutamate receptor ionotropic, kainate 1, UniProt P22756), 3 copies
Grik3 (Glutamate receptor ionotropic, kainate 3, UniProt P42264), 3 copies

Evidence: physical interaction evidence used in manual assertion (ECO:0000353); intact:EBI-48421488
References: PMID 34706237

Complex: GluK1-GluK3 glutamate ionotropic kainate-type receptor complex
Complex Portal accession: CPX-8613
Also called: GRIK1/3 receptor complex; Glutamate receptor complex; GluK1/K3 receptor complex; KAR receptor complex

An ionotropic glutamate receptor which localizes either post-synaptically to drive synaptic depolarization or pre-synaptically to regulate neurotransmitter release. Belonging to the kainate-type glutamate receptors (KARs) sub-family, GluKs are ligand-gated cation channels activated by the neurotransmitter l-glutamate. GluKs play complex roles in neural development and CNS function.

Properties: Binding to L-glutamate results in a conformational change which leads to the opening of the cation channel. This causes the conversion of a chemical signal into an electrical impulse and an influx of calcium and sodium ions, leading to membrane depolarization. The receptor then desensitizes rapidly and enters a transient inactive state, characterized by the presence of the bound agonist. GluK1/GluK3 tetramers may form in combinations of 2:2, 3:1 or 1:3 stoichiometries.

Gene Ontology: kainate selective glutamate receptor complex (GO:0032983); kainate selective glutamate receptor activity (GO:0015277); glutamate receptor signaling pathway (GO:0007215); glutamate binding (GO:0016595); glutamatergic synapse (GO:0098978)